Pathway: L-methionine biosynthesis via salvage pathway
Organism: Desulforamulus reducens (strain ATCC BAA-1160 / DSM 100696 / MI-1) (Desulfotomaculum reducens)

Class: Amino-acid biosynthesis

Sub-pathway: L-methionine from S-methyl-5-thio-alpha-D-ribose 1-phosphate
Step 1 of 6: Methylthioribose-1-phosphate isomerase, gene mtnA (Dred_2064), UniProt A4J678, EC 5.3.1.23
  5-(methylsulfanyl)-alpha-D-ribose 1-phosphate = 5-(methylsulfanyl)-D-ribulose 1-phosphate [RHEA:19989]
  Function: Catalyzes the interconversion of methylthioribose-1-phosphate (MTR-1-P) into methylthioribulose-1-phosphate (MTRu-1-P).
  Evidence for the pathway: by sequence model
